CellML model: Mathematical model of the neonatal mouse ventricular action potential

Publication: PMID 18408122

This CellML model is known to run in OpenCell and COR to recreate the published results. The units have been checked and are consistent.
ABSTRACT: Therapies for heart disease are based largely on our understanding of the adult myocardium. The dramatic differences in action potential (AP) shape between neonatal and adult cardiac myocytes, however, indicate that a different set of molecular interactions in neonatal myocytes necessitates different treatment for newborns. Computational modeling is useful for synthesizing data to determine how interactions between components lead to systems-level behavior, but this technique has not been used extensively to study neonatal heart cell function. We created a mathematical model of the neonatal (day 1) mouse myocyte by modifying, on the basis of experimental data, the densities and/or formulations of ion transport mechanisms in an adult cell model. The new model reproduces the characteristic AP shape of neonatal cells, with a brief plateau phase and longer duration than the adult (action potential duration at 80% repolarization = 60.1 vs. 12.6 ms). The simulation results are consistent with experimental data, including 1) decreased density and altered inactivation of transient outward K+ currents, 2) increased delayed rectifier K+ currents, 3) Ca2+ entry through T-type as well as L-type Ca2+ channels, 4) increased Ca2+ influx through Na+/Ca2+ exchange, and 5) Ca2+ transients resulting from transmembrane Ca2+ entry rather than release from the sarcoplasmic reticulum (SR). Simulations performed with the model generated novel predictions, including increased SR Ca2+ leak and elevated intracellular Na+ concentration in neonatal compared with adult myocytes. This new model can therefore be used for testing hypotheses and obtaining a better quantitative understanding of differences between neonatal and adult physiology.
The original paper reference is cited below:
Mathematical model of the neonatal mouse ventricular action potential, Linda J. Wang and Eric A. Sobie, 2008,American Journal of Physiology: Heart and Circulatory Physiology, 294, H2565-H2575. PubMed ID: 18408122

Component membrane
  values: V = -80.6475 millivolt, Cm = 1 microF per cm2, Vmyo = 2.2826e-06 microlitre, VJSR = 1.2e-09 microlitre, VNSR = 2.098e-07 microlitre, Vss = 3.0734e-08 microlitre, Acap = 1.541e-05 cm2, Ko = 5400 micromolar, Nao = 140000 micromolar, Cao = 1000 micromolar, Clo = 132000 micromolar, Cli = 30000 micromolar, R = 8.314 joule per mole kelvin, T = 298 kelvin, F = 96.5 coulomb per millimole, stim_start = 20 millisecond, stim_end = 500000 millisecond, stim_period = 2000 millisecond, stim_duration = 0.5 millisecond, stim_amplitude = -80 picoA per picoF
  i_stim = {stim_amplitude if time >= stim_start and time <= stim_end and time - stim_start - floor((time - stim_start) / stim_period) * stim_period <= stim_duration; otherwise 0}
  d(V)/dtime = -(i_CaL + i_CaT + i_pCa + i_NaCa + i_Cab + i_Na + i_Nab + i_NaK + i_Kto_f + i_K1 + i_Ks + i_Kur + i_Kss + i_Kr + i_ClCa + i_stim)
Component calcium_concentration
  values: Cai = 0.2049 micromolar, Cass = 0.1867 micromolar, CaJSR = 705.542 micromolar, CaNSR = 703.306 micromolar, CMDN_tot = 25 micromolar, CSQN_tot = 15000 micromolar, Km_CMDN = 0.238 micromolar, Km_CSQN = 800 micromolar
  d(Cai)/dtime = Bi * (J_leak + J_xfer - (J_up + J_trpn))
  d(Cass)/dtime = Bss * (J_rel * VJSR / Vss - (J_xfer * Vmyo / Vss + (i_CaL + i_Cab + i_pCa + i_CaT - 2 * i_CaT) * Acap * Cm / (2 * Vss * F)))
  d(CaJSR)/dtime = BJSR * (J_xfer - J_rel)
  d(CaNSR)/dtime = (J_up - J_leak) * Vmyo / VNSR - J_tr * VJSR / VNSR
  Bi = (1 + CMDN_tot * Km_CMDN / (Km_CMDN + Cai)^2)^(-1)
  Bss = (1 + CMDN_tot * Km_CMDN / (Km_CMDN + Cass)^2)^(-1)
  BJSR = (1 + CSQN_tot * Km_CSQN / (Km_CSQN + CaJSR)^2)^(-1)
Component calcium_fluxes
  values: k_plus_htrpn = 0.00237 per micromolar millisecond, k_minus_htrpn = 3.2e-05 per millisecond, k_plus_ltrpn = 0.0327 per micromolar millisecond, k_minus_ltrpn = 0.0196 per millisecond, P_RyR = 2.8603e-14, v1 = 0.45 per millisecond, tau_tr = 20 millisecond, v2 = 2.088e-05 per millisecond, tau_xfer = 8 millisecond, v3 = 0.09 micromolar per millisecond, Km_up = 0.5 micromolar
  J_rel = v1 * (P_O1 + P_O2) * (CaJSR - Cass) * P_RyR
  J_tr = (CaNSR - CaJSR) / tau_tr
  J_xfer = (Cass - Cai) / tau_xfer
  J_leak = v2 * (CaNSR - Cai)
  J_up = v3 * Cai^2 / (Km_up^2 + Cai^2)
  J_trpn = k_plus_htrpn * Cai * (HTRPN_tot - HTRPN_Ca) + k_plus_ltrpn * Cai * (LTRPN_tot - LTRPN_Ca) - (k_minus_htrpn * HTRPN_Ca + k_minus_ltrpn * LTRPN_Ca)
  d(P_RyR)/dtime = (-0.04) * P_RyR - 0.1 * i_CaL / i_CaL_max * exp((-(V - 5)^2) / 648)
Component calcium_buffering
  values: LTRPN_tot = 35 micromolar, HTRPN_tot = 70 micromolar, LTRPN_Ca = 8.922 micromolar, HTRPN_Ca = 66.0407 micromolar
  d(LTRPN_Ca)/dtime = k_plus_ltrpn * Cai * (LTRPN_tot - LTRPN_Ca) - k_minus_ltrpn * LTRPN_Ca
  d(HTRPN_Ca)/dtime = k_plus_htrpn * Cai * (HTRPN_tot - HTRPN_Ca) - k_minus_htrpn * HTRPN_Ca
Component ryanodine_receptors
  values: P_O1 = 0.0011, P_O2 = 2.9799e-08, P_C2 = 0.1003, k_plus_a = 0.00608 micromolar4 per millisecond, k_minus_a = 0.07125 per millisecond, k_plus_b = 0.00405 micromolar3 per millisecond, k_minus_b = 0.965 per millisecond, k_plus_c = 0.009 per millisecond, k_minus_c = 0.0008 per millisecond, m = 3, n = 4
  d(P_O1)/dtime = k_plus_a * Cass^n * P_C1 + k_minus_b * P_O2 + k_minus_c * P_C2 - (k_minus_a * P_O1 + k_plus_b * Cass^m * P_O1 + k_plus_c * P_O1)
  P_C1 = 1 - (P_C2 + P_O1 + P_O2)
  d(P_O2)/dtime = k_plus_b * Cass^m * P_O1 - k_minus_b * P_O2
  d(P_C2)/dtime = k_plus_c * P_O1 - k_minus_c * P_C2
Component L_type_calcium_current
  values: i_CaL_max = 7 picoA per picoF, E_CaL = 63 millivolt, g_CaL = 0.19019 milliS per microF, O = 4.4776e-12, C2 = 0.00016996, C3 = 1.1754e-08, C4 = 6.1239e-10, I1 = 1.545e-09, I2 = 6.4226e-08, I3 = 6.5201e-07, Kpcb = 0.0005 per millisecond, Kpc_max = 0.23324 per millisecond, Kpc_half = 20 micromolar
  i_CaL = g_CaL * O * (V - E_CaL)
  d(O)/dtime = alpha * C4 + Kpcb * I1 + 0.001 * (alpha * I2 - Kpcf * O) - (4 * beta * O + gamma * O)
  C1 = 1 - (O + C2 + C2 + C3 + C4 + I1 + I2 + I3)
  d(C2)/dtime = 4 * alpha * C1 + 2 * beta * C3 - (beta * C2 + 3 * alpha * C2)
  d(C3)/dtime = 3 * alpha * C2 + 3 * beta * C4 - (2 * beta * C3 + 2 * alpha * C3)
  d(C4)/dtime = 2 * alpha * C3 + 4 * beta * O + 0.01 * (4 * Kpcb * beta * I1 - alpha * gamma * C4) + 0.002 * (4 * beta * I2 - Kpcf * C4) + 4 * beta * Kpcb * I3 - (3 * beta * C4 + alpha * C4 + 1 * gamma * Kpcf * C4)
  d(I1)/dtime = gamma * O + 0.001 * (alpha * I3 - Kpcf * I1) + 0.01 * (alpha * gamma * C4 - 4 * beta * Kpcf * I1) - Kpcb * I1
  d(I2)/dtime = 0.001 * (Kpcf * O - alpha * I2) + Kpcb * I3 + 0.002 * (Kpcf * C4 - 4 * beta * I2) - gamma * I2
  d(I3)/dtime = 0.001 * (Kpcf * I1 - alpha * I3) + gamma * I2 + 1 * gamma * Kpcf * C4 - (4 * beta * Kpcb * I3 + Kpcb * I3)
  alpha = 0.4 * exp((V + 12) / 10) * (1 + 0.7 * exp((-(V + 40)^2) / 10) - 0.75 * exp((-(V + 20)^2) / 400)) / (1 + 0.12 * exp((V + 12) / 10))
  beta = 0.05 * exp((-(V + 12)) / 13)
  gamma = Kpc_max * Cass / (Kpc_half + Cass)
  Kpcf = 13 * (1 - exp((-(V + 14.5)^2) / 100))
Component T_type_calcium_current
  values: E_CaT = 50 millivolt, g_CaT = 0.055 milliS per microF
  i_CaT = g_CaT * b * g * (V - E_CaT)
Component T_type_calcium_current_b_gate
  values: b = 0.0047
  b_infinity = 1 / (1 + exp((-(V + 48)) / 6.1))
  tau_b = 0.1 + 5.4 / (1 + exp((V + 100) / 6.6))
  d(b)/dtime = (b_infinity - b) / tau_b
Component T_type_calcium_current_g_gate
  values: g = 0.902
  g_infinity = 1 / (1 + exp((V + 66) / 6.6))
  tau_g = 8 + 32 / (1 + exp((V + 65) / 5))
  d(g)/dtime = (g_infinity - g) / tau_g
Component calcium_pump_current
  values: i_pCa_max = 0.2 picoA per picoF, Km_pCa = 0.5 micromolar
  i_pCa = i_pCa_max * Cai^2 / (Km_pCa^2 + Cai^2)
Component sodium_calcium_exchange_current
  values: k_NaCa = 907.68 picoA per picoF, K_mNa = 87500 micromolar, K_mCa = 1380 micromolar, k_sat = 0.1, eta = 0.35
  i_NaCa = k_NaCa * 1 / (K_mNa^3 + Nao^3) * 1 / (K_mCa + Cao) * 1 / (1 + k_sat * exp((eta - 1) * V * F / (R * T))) * (exp(eta * V * F / (R * T)) * Nai^3 * Cao - exp((eta - 1) * V * F / (R * T)) * Nao^3 * Cai)
Component calcium_background_current
  values: g_Cab = 0.00025 milliS per microF
  i_Cab = g_Cab * (V - E_CaN)
  E_CaN = R * T / (2 * F) * ln(Cao / Cai)
Component sodium_concentration
  values: Nai = 21747 micromolar
  d(Nai)/dtime = (-(i_Na + i_Nab + 3 * i_NaK + 3 * i_NaCa)) * Acap * Cm / (Vmyo * F)
Component fast_sodium_current
  values: g_Na = 10 milliS per microF
  i_Na = g_Na * m^3 * h * j * (V - E_Na)
  E_Na = R * T / F * ln(Nao / Nai)
Component fast_sodium_current_m_gate
  values: m = 0.0032
  alpha_m = 0.32 * (V + 47.13) / (1 - exp((-0.1) * (V + 47.13)))
  beta_m = 0.08 * exp((-V) / 11)
  d(m)/dtime = alpha_m - (alpha_m + beta_m) * m
Component fast_sodium_current_h_gate
  values: h = 0.9606
  alpha_h = {0.135 * exp((80 + V) / (-6.8)) if V < -40; otherwise 0}
  beta_h = {3.56 * exp(0.079 * V) + 310000 * exp(0.35 * V) if V < -40; otherwise 1 / (0.13 * (1 + exp((V + 10.66) / (-11.1))))}
  d(h)/dtime = alpha_h - (alpha_h + beta_h) * h
Component fast_sodium_current_j_gate
  values: j = 0.9744
  alpha_j = {(-(127140 * exp(0.2444 * V) + 3.474e-05 * exp((-0.04391) * V))) * (V + 37.78) / (1 + exp(0.311 * (V + 79.23))) if V < -40; otherwise 0}
  beta_j = {0.1212 * exp((-0.01052) * V) / (1 + exp((-0.1378) * (V + 40.14))) if V < -40; otherwise 0.3 * exp((-2.535e-07) * V) / (1 + exp((-0.1) * (V + 32)))}
  d(j)/dtime = alpha_j - (alpha_j + beta_j) * j
Component sodium_background_current
  values: g_Nab = 0.0026 milliS per microF
  i_Nab = g_Nab * (V - E_Na)
Component potassium_concentration
  values: Ki = 136450 micromolar
  d(Ki)/dtime = (-(i_Kto_f + i_K1 + i_Ks + i_Kss + i_Kur + i_Kr - 2 * i_NaK)) * Acap * Cm / (Vmyo * F)
Component fast_transient_outward_potassium_current
  values: g_Kto_f = 0.1017 milliS per microF, ato_f = 0.0032, ito_f = 0.753
  i_Kto_f = g_Kto_f * ato_f^6.5 * ito_f * (V - E_K)
  E_K = R * T / F * ln(Ko / Ki)
  d(ato_f)/dtime = alpha_a * (1 - ato_f) - beta_a * ato_f
  d(ito_f)/dtime = (ito_f_infinity - ito_f) / tau_ito_f
  ito_f_infinity = alpha_i / (alpha_i + beta_i)
  tau_ito_f = 1 / (0.000152 * exp((-(V + 13.5)) / 7) / (0.067083 * exp((-(V + 33.5)) / 7) + 1) + 0.00095 * exp((V + 33.5) / 7) / (0.051335 * exp((V + 33.5) / 7) + 1))
  alpha_a = 0.18064 * exp(0.03577 * (V + 30))
  beta_a = 0.3956 * exp((-0.06237) * (V + 30))
  alpha_i = 0.000152 * exp((-(V - 3.81)) / 15.75) / (0.0067083 * exp((-(V + 132.05)) / 15.75) + 1)
  beta_i = 0.00095 * exp((V + 132.05) / 15.75) / (0.051335 * exp((V + 132.05) / 15.75) + 1)
Component ultra_rapidly_activating_delayed_rectifier_potassium_current
  values: g_Kur = 0.0048 milliS per microF, aur = 0.00052471, iur = 0.9866
  i_Kur = g_Kur * aur * iur * (V - E_K)
  d(aur)/dtime = (ass - aur) / tau_aur
  d(iur)/dtime = (iss - iur) / tau_iur
  ass = 1 / (1 + exp((-(V + 22.5)) / 7.7))
  tau_aur = 0.493 * exp((-0.0629) * V) + 2.058
  iss = 1 / (1 + exp((V + 45.2) / 5.7))
  tau_iur = 1200 - 170 / (1 + exp((V + 45.2) / 5.7))
Component non_inactivating_steady_state_potassium_current
  values: g_Kss = 0.015 milliS per microF, aKss = 0.85
  i_Kss = g_Kss * aKss * (V - E_K)
  d(aKss)/dtime = (ass - aKss) / tau_Kss
  tau_Kss = 39.3 * exp((-0.0862) * V) + 13.17
Component time_independent_potassium_current
  values: g_K1 = 0.235 milliS per microF
  i_K1 = g_K1 * Ko / (Ko + 210) * (V - E_K) / (1 + exp(0.0896 * (V - E_K)))
Component slow_delayed_rectifier_potassium_current
  values: g_Ks = 0.046 milliS per microF, nKs = 0.0026
  i_Ks = g_Ks * nKs^2 * (V - E_K)
  d(nKs)/dtime = alpha_n * (1 - nKs) - beta_n * nKs
  alpha_n = 4.81333e-06 * (V + 26.5) / (1 - exp((-0.128) * (V + 26.5)))
  beta_n = 9.53333e-05 * exp((-0.038) * (V + 26.5))
Component rapid_delayed_rectifier_potassium_current
  values: g_Kr = 1.17 milliS per microF, O_K = 0.0021, C_K1 = 0.0011, C_K2 = 0.00083641, I_K = 0.00043522, kb = 0.036778 per millisecond, kf = 0.023761 per millisecond
  i_Kr = g_Kr * O_K * (V - E_K)
  C_K0 = 1 - (C_K1 + C_K2 + O_K + I_K)
  d(C_K2)/dtime = kf * C_K1 + beta_a1 * O_K - (kb * C_K2 + alpha_a1 * C_K2)
  d(C_K1)/dtime = alpha_a0 * C_K0 + kb * C_K2 - (beta_a0 * C_K1 + kf * C_K1)
  d(O_K)/dtime = alpha_a1 * C_K2 + beta_i * I_K - (beta_a1 * O_K + alpha_i * O_K)
  d(I_K)/dtime = alpha_i * O_K - beta_i * I_K
  alpha_a0 = 0.022348 * exp(0.01176 * V)
  beta_a0 = 0.047002 * exp((-0.0631) * V)
  alpha_a1 = 0.013733 * exp(0.038198 * V)
  beta_a1 = 6.89e-05 * exp((-0.04178) * V)
  alpha_i = 0.090821 * exp(0.023391 * (V + 5))
  beta_i = 0.006497 * exp((-0.03268) * (V + 5))
Component sodium_potassium_pump_current
  values: i_NaK_max = 0.88 picoA per picoF, Km_Nai = 21000 micromolar, Km_Ko = 1500 micromolar
  i_NaK = i_NaK_max * f_NaK * 1 / (1 + (Km_Nai / Nai)^1.5) * Ko / (Ko + Km_Ko)
  f_NaK = 1 / (1 + 0.1245 * exp((-0.1) * V * F / (R * T)) + 0.0365 * sigma * exp((-V) * F / (R * T)))
  sigma = 1 / 7 * (exp(Nao / 67300) - 1)
Component calcium_activated_chloride_current
  values: P_ClCa = 2.74e-07 cm per second, Km_Cl = 4 micromolar, n_ClCa = 3
  f_ClCa = (Cass / (Km_Cl + Cass))^n_ClCa
  i_ClCa = 1 * P_ClCa * f_ClCa * V * F^2 / (R * T) * (Clo * exp(V * F / (R * T)) - Cli) / (exp(V * F / (R * T)) - 1)